Retinol metabolism
KEGG reference pathway map00830
Class: Metabolism > Metabolism of cofactors and vitamins

[Reactions]
beta-Carotene => Retinal. Reaction R00032: beta-Carotene + Oxygen <=> 2 Retinal [EC 1.13.11.63]. Catalysed by beta-carotene 15,15'-dioxygenase (BCMO1, BCDO1, K00515). Genes: human BCO1.
Retinal => Retinoate. Reaction R02123: Retinal + NAD+ + H2O <=> Retinoate + NADH + H+ [EC 1.2.1.36]. Catalysed by retinal dehydrogenase (ALDH1A, K07249). Genes: human ALDH1A1, ALDH1A3, ALDH1A2.
Retinoate => all-trans-Retinoyl-beta-glucuronide. Reaction R02902: Retinoate + UDP-glucuronate <=> all-trans-Retinoyl-beta-glucuronide + UDP [EC 2.4.1.17]. Catalysed by glucuronosyltransferase (UGT, K00699). Genes: human UGT2B11, UGT2A1, UGT2B28, UGT1A10, UGT1A8, UGT1A7, UGT1A6, UGT1A5, UGT1A9, UGT1A4, UGT1A1, UGT1A3, UGT2A2, UGT2B4, UGT2B7, UGT2B10, UGT2B15, UGT2B17, UGT2A3.
Retinoate => all-trans-18-Hydroxyretinoic acid. Reaction R08390: Retinoate + [Reduced NADPH---hemoprotein reductase] + Oxygen <=> all-trans-18-Hydroxyretinoic acid + [Oxidized NADPH---hemoprotein reductase] + H2O [EC 1.14.14.1, 1.14.14.-]. Catalysed by cytochrome P450 family 1 subfamily A1 (CYP1A1, K07408); cytochrome P450 family 2 subfamily A (CYP2A, K07411); cytochrome P450 family 2 subfamily B (CYP2B, K07412); cytochrome P450 family 2 subfamily C (CYP2C, K07413); cytochrome P450 family 3 subfamily A (CYP3A, K07424); long-chain fatty acid omega-monooxygenase (CYP4A, K07425); cytochrome P450 family 26 subfamily A (CYP26A, K07437); cytochrome P450 family 26 subfamily B (CYP26B, K12664); cytochrome P450 family 26 subfamily C (CYP26C, K12665); cytochrome P450 family 2 subfamily A6 (CYP2A6, K17683); cytochrome P450 family 3 subfamily A4 (CYP3A4, K17689); cytochrome P450 family 3 subfamily A5 (CYP3A5, K17690); cytochrome P450 family 3 subfamily A7 (CYP3A7, K17691); cytochrome P450 family 2 subfamily B6 (CYP2B6, K17709); cytochrome P450 family 2 subfamily C8 (CYP2C8, K17718); cytochrome P450 family 2 subfamily C9 (CYP2C9, K17719); cytochrome P450 family 2 subfamily C18 (CYP2C18, K17720). Genes: human CYP1A1, CYP2A6, CYP2A7, CYP2A13, CYP2B6, CYP2C19, CYP2C8, CYP2C9, CYP2C18, CYP3A7, CYP3A4, CYP3A5, CYP3A43, CYP4A11, CYP4A22, CYP26A1, CYP26B1, CYP26C1, CYP3A7-CYP3A51P.
Retinoate => all-trans-5,6-Epoxyretinoic acid. Reaction R08391: Retinoate + NADPH + H+ + Oxygen <=> all-trans-5,6-Epoxyretinoic acid + NADP+ + H2O [EC 1.14.14.1, 1.14.14.-]. Catalysed by cytochrome P450 family 2 subfamily A (CYP2A, K07411); cytochrome P450 family 2 subfamily B (CYP2B, K07412); cytochrome P450 family 2 subfamily S1 (CYP2S1, K07420); cytochrome P450 family 3 subfamily A (CYP3A, K07424); cytochrome P450 family 2 subfamily A6 (CYP2A6, K17683); cytochrome P450 family 3 subfamily A4 (CYP3A4, K17689); cytochrome P450 family 3 subfamily A5 (CYP3A5, K17690); cytochrome P450 family 2 subfamily B6 (CYP2B6, K17709). Genes: human CYP2A6, CYP2A7, CYP2A13, CYP2B6, CYP2S1, CYP3A7, CYP3A4, CYP3A5, CYP3A43.
Retinoate => all-trans-4-Hydroxyretinoic acid. Reaction R08392: Retinoate + [Reduced NADPH---hemoprotein reductase] + Oxygen <=> all-trans-4-Hydroxyretinoic acid + [Oxidized NADPH---hemoprotein reductase] + H2O [EC 1.14.14.1, 1.14.14.-]. Catalysed by cytochrome P450 family 1 subfamily A1 (CYP1A1, K07408); cytochrome P450 family 1 subfamily A2 (CYP1A2, K07409); cytochrome P450 family 2 subfamily A (CYP2A, K07411); cytochrome P450 family 2 subfamily B (CYP2B, K07412); cytochrome P450 family 2 subfamily C (CYP2C, K07413); cytochrome P450 family 2 subfamily S1 (CYP2S1, K07420); cytochrome P450 family 2 subfamily W1 (CYP2W1, K07423); cytochrome P450 family 3 subfamily A (CYP3A, K07424); cytochrome P450 family 26 subfamily A (CYP26A, K07437); cytochrome P450 family 26 subfamily B (CYP26B, K12664); cytochrome P450 family 26 subfamily C (CYP26C, K12665); cytochrome P450 family 2 subfamily A6 (CYP2A6, K17683); cytochrome P450 family 3 subfamily A4 (CYP3A4, K17689); cytochrome P450 family 3 subfamily A5 (CYP3A5, K17690); cytochrome P450 family 3 subfamily A7 (CYP3A7, K17691); cytochrome P450 family 2 subfamily B6 (CYP2B6, K17709); cytochrome P450 family 2 subfamily C8 (CYP2C8, K17718); cytochrome P450 family 2 subfamily C9 (CYP2C9, K17719); cytochrome P450 family 2 subfamily C18 (CYP2C18, K17720). Genes: human CYP1A1, CYP1A2, CYP2A6, CYP2A7, CYP2A13, CYP2B6, CYP2C19, CYP2C8, CYP2C9, CYP2C18, CYP2S1, CYP2W1, CYP3A7, CYP3A4, CYP3A5, CYP3A43, CYP26A1, CYP26B1, CYP26C1, CYP3A7-CYP3A51P.
Retinal => Retinoate. Reaction R02125: Retinal + Oxygen + H2O <=> Retinoate + Hydrogen peroxide [EC 1.2.3.1]. Catalysed by aldehyde oxidase (AOX, K00157). Genes: human AOX1.
Reaction R02127: Retinal <=> Metarhodopsin. Non-enzymatic.
Links Retinal and Iodopsin. Reaction R02128: Retinal <=> Iodopsin + hn. Non-enzymatic.
Links Rhodopsin and Bathorhodopsin. Reaction R02905: Rhodopsin + hn <=> Bathorhodopsin. Non-enzymatic.
11-cis-Retinal <=> 11-cis-Retinol. Reaction R03048: 11-cis-Retinol + NAD+ <=> 11-cis-Retinal + NADH + H+ [EC 1.1.1.315, 1.1.1.-]. Catalysed by 11-cis-retinol dehydrogenase / 3alpha-hydroxysteroid dehydrogenase (RDH5, K00061); retinol dehydrogenase 10 (RDH10, K11151). Genes: human RDH5, RDH10.
11-cis-Retinol => 11-cis-Retinyl palmitate. Reaction R08381: Palmitoyl-CoA + 11-cis-Retinol <=> CoA + 11-cis-Retinyl palmitate [EC 2.3.1.76]. Catalysed by diacylglycerol O-acyltransferase 1 (DGAT1, K11155). Genes: human DGAT1; Arabidopsis TAG1.
11-cis-Retinyl palmitate => 11-cis-Retinol. Reaction R03049: 11-cis-Retinyl palmitate + H2O <=> 11-cis-Retinol + Hexadecanoic acid [EC 3.1.1.63]. Enzyme: 11-cis-retinyl-palmitate hydrolase.
11-cis-Retinol => 11-cis-Retinyl palmitate. Reaction R08389: Palmitoylphosphatidylcholine + 11-cis-Retinol <=> 11-cis-Retinyl palmitate + 2-Acyl-sn-glycero-3-phosphocholine [EC 2.3.1.135]. Catalysed by phosphatidylcholine-retinol O-acyltransferase (LRAT, K00678). Genes: human LRAT.
Reaction R03836: 11-cis-Retinal <=> Iodopsin.
11-cis-Retinal <=> 11-cis-Retinol. Reaction R08380: 11-cis-Retinol + NADP+ <=> 11-cis-Retinal + NADPH + H+ [EC 1.1.1.-]. Catalysed by retinol dehydrogenase 10 (RDH10, K11151); retinol dehydrogenase 11 (RDH11, K11152). Genes: human RDH10, RDH11.
9-cis-Retinol <=> 9-cis-Retinal. Reaction R08382: 9-cis-Retinol + NAD+ <=> 9-cis-Retinal + NADH + H+ [EC 1.1.1.315]. Catalysed by 11-cis-retinol dehydrogenase / 3alpha-hydroxysteroid dehydrogenase (RDH5, K00061). Genes: human RDH5.
9-cis-Retinal => 9-cis-Retinoic acid. Reaction R08384: 9-cis-Retinal + Oxygen + H2O <=> 9-cis-Retinoic acid + Hydrogen peroxide [EC 1.2.3.1]. Catalysed by aldehyde oxidase (AOX, K00157). Genes: human AOX1.
9-cis-Retinal => 9-cis-Retinoic acid. Reaction R08385: 9-cis-Retinal + NAD+ + H2O <=> 9-cis-Retinoic acid + NADH + H+ [EC 1.2.1.36]. Catalysed by retinal dehydrogenase (ALDH1A, K07249). Genes: human ALDH1A1, ALDH1A3, ALDH1A2.
9-cis-Retinol <=> 9-cis-Retinal. Reaction R08383: 9-cis-Retinol + NADP+ <=> 9-cis-Retinal + NADPH + H+ [EC 1.1.1.-]. Catalysed by dehydrogenase/reductase SDR family member 4 (DHRS4, K11147); dehydrogenase/reductase SDR family member 4-like protein 2 (DHRS4L2, K11148); retinol dehydrogenase 11 (RDH11, K11152); retinol dehydrogenase 12 (RDH12, K11153). Genes: human DHRS4, DHRS4L1, DHRS4L2, RDH11, RDH12; Arabidopsis IBR1.
Retinol <=> Retinal. Reaction R02124: Retinol + NAD+ <=> Retinal + NADH + H+ [EC 1.1.1.1, 1.1.1.105]. Catalysed by alcohol dehydrogenase (ADH, K00001); S-(hydroxymethyl)glutathione dehydrogenase / alcohol dehydrogenase (frmA, ADH5, K00121); retinol dehydrogenase / 3alpha-hydroxysteroid dehydrogenase (DHRS9, K11149); retinol dehydrogenase 16 (RDH16, K11154); 17beta-estradiol 17-dehydrogenase / all-trans-retinol dehydrogenase (NAD+) / 3alpha(17beta)-hydroxysteroid dehydrogenase (NAD+) (HSD17B6, K13369); alcohol dehydrogenase 1/7 (ADH1_7, K13951); alcohol dehydrogenase 6 (ADH6, K13952); alcohol dehydrogenase, propanol-preferring (adhP, K13953); alcohol dehydrogenase 4 (ADH4, K13980); all-trans-retinol dehydrogenase (NAD+) (SDR16C5, K15734); dehydrogenase/reductase SDR family member 7C (DHRS7C, K11167). Genes: human ADH5, DHRS9, RDH16, HSD17B6, ADH1A, ADH1B, ADH1C, ADH7, ADH6, ADH4, SDR16C5, DHRS7C; budding yeast SFA1, ADH5, ADH3, ADH2, ADH1; Arabidopsis AT1G32780, AT1G64710, AT5G24760, AT1G22430, AT1G22440, AT4G22110, AT5G42250, HOT5; E. coli frmA, adhP.
Retinol => Retinyl ester. Reaction R02366: Acyl-CoA + Retinol <=> CoA + Retinyl ester [EC 2.3.1.76]. Catalysed by diacylglycerol O-acyltransferase 1 (DGAT1, K11155); diacylglycerol O-acyltransferase 2-like protein 4 (DGAT2L4, MFAT, K11156). Genes: human DGAT1, AWAT2; Arabidopsis TAG1.
Retinyl ester => Retinol. Reaction R02368: Retinyl palmitate + H2O <=> Retinol + Hexadecanoic acid [EC 3.1.1.-]. Catalysed by patatin-like phospholipase domain-containing protein 4 (PNPLA4, K11157). Genes: human PNPLA4.
Retinol <=> Retinyl palmitate. Reaction R02367: Palmitoyl-CoA + Retinol <=> CoA + Retinyl palmitate [EC 2.3.1.76]. Catalysed by diacylglycerol O-acyltransferase 1 (DGAT1, K11155); diacylglycerol O-acyltransferase 2-like protein 4 (DGAT2L4, MFAT, K11156). Genes: human DGAT1, AWAT2; Arabidopsis TAG1.
Retinol => all-trans-13,14-Dihydroretinol. Reaction R07163: all-trans-13,14-Dihydroretinol + Acceptor <=> Retinol + Reduced acceptor [EC 1.3.99.23]. Catalysed by all-trans-retinol 13,14-reductase (RETSAT, K09516). Genes: human RETSAT.
Retinol <=> Retinal. Reaction R08379: Retinol + NADP+ <=> Retinal + NADPH + H+ [EC 1.1.1.300, 1.1.1.-]. Catalysed by short-chain dehydrogenase/reductase 3 (DHRS3, K11146); dehydrogenase/reductase SDR family member 4 (DHRS4, K11147); retinol dehydrogenase 8 (RDH8, K11150); retinol dehydrogenase 10 (RDH10, K11151); retinol dehydrogenase 11 (RDH11, K11152); retinol dehydrogenase 12 (RDH12, K11153); retinol dehydrogenase 13 (RDH13, K11161). Genes: human DHRS3, DHRS4, DHRS4L1, RDH8, RDH10, RDH11, RDH12, RDH13; Arabidopsis IBR1.
Retinol => Retinyl ester. Reaction R08387: Phosphatidylcholine + Retinol <=> 2-Acyl-sn-glycero-3-phosphocholine + Retinyl ester [EC 2.3.1.135]. Catalysed by phosphatidylcholine-retinol O-acyltransferase (LRAT, K00678). Genes: human LRAT.
Retinyl ester => 11-cis-Retinol. Reaction R08388: Retinyl ester + H2O <=> 11-cis-Retinol + Fatty acid [EC 3.1.1.64]. Catalysed by retinoid isomerohydrolase / lutein isomerase (RPE65, K11158). Genes: human RPE65.
Retinol => all-trans-3,4-Didehydroretinol. Reaction R11952: Retinol + 2 Reduced adrenal ferredoxin + 2 H+ + Oxygen <=> all-trans-3,4-Didehydroretinol + 2 Oxidized adrenal ferredoxin + 2 H2O [EC 1.14.19.53]. Catalysed by all-trans-retinol 3,4-desaturase (CYP27C1, K17951). Genes: human CYP27C1.
Reaction R02904: Rhodopsin <=> 11-cis-Retinal.
Reaction R05041: Bathorhodopsin <=> Lumirhodopsin. Non-enzymatic.
Reaction R06194: Lumirhodopsin <=> Metarhodopsin. Non-enzymatic.

[Other compounds on the map]
Lumirhodopsin (C05915)
all-trans-4-Oxoretinoic acid (C16678)
4-Oxoretinol (C16683)

[Related pathways]
Carotenoid biosynthesis (map00906)

[Cross-references]
GO: 0006776

[References]
Travis GH et al. Diseases caused by defects in the visual cycle: retinoids as potential therapeutic agents. Annu Rev Pharmacol Toxicol 47:469-512 (2007) doi:10.1146/annurev.pharmtox.47.120505.105225
Muniz A et al. A novel cone visual cycle in the cone-dominated retina. Exp Eye Res 85:175-84 (2007) doi:10.1016/j.exer.2007.05.003
Marill J et al. Identification of human cytochrome P450s involved in the formation of all-trans-retinoic acid principal metabolites. Mol Pharmacol 58:1341-8 (2000) doi:10.1124/mol.58.6.1341
Nezzar H et al. Molecular and metabolic retinoid pathways in the human ocular surface. Mol Vis 13:1641-50 (2007)
Blomhoff R and Blomhoff HK. Overview of retinoid metabolism and function. J Neurobiol 66:606-30 (2006) doi:10.1002/neu.20242
Liden M and Eriksson U. Understanding retinol metabolism: structure and function of retinol dehydrogenases. J Biol Chem 281:13001-4 (2006) doi:10.1074/jbc.R500027200
PubMed ids linked to this entry: 11093772, 16428379, 16688755, 16968212, 17618621, 17893666
